The molecular and hormonal pathway for root hair development
Hormonal regulation of root hair growth and responses to the environment in Arabidopsis. Kris Vissenberg, et al. J Exp Bot. 2020 Apr 23;71(8):2412-2427. PMC7178432, F2

Model of the molecular and hormonal pathway for root hair development. Hormones stimulating root hair growth are shown in green, those repressing are shown in red. Root tip is at the left side in the schematic longitudinal section through a single epidermal cell layer with consecutive root hair developmental phases. ARF5/7/19, AUXIN RESPONSE FACTOR 5/7/19; BIN2, BRASSINOSTEROID-INSENSITIVE 2; CPC, CAPRICE; EGL3, ENHANCER OF GLABRA 3; EIN3, ETHYLENE INSENSITIVE 3; EIL1, ETHYLENE INSENSITIVE 3-LIKE 1; ETC1, ENHANCER OF TRY AND CPC1; GL2/3, GLABRA2/3; OBP4, OBF BINDING PROTEIN 4; RHD6, ROOT HAIR DEFECTIVE 6; RSL1–4, ROOT HAIR DEFECTIVE 6-LIKE 1–4; TRY, TRYPTICHON; TTG1, TRANSPARENT TESTA GLABRA 1; WER, WEREWOLF; ZFP5, ZINC FINGER PROTEIN 5.

Automatic matches of the figure's words to Homo sapiens gene names (unchecked): BIN2, ARF5, ARL14
